N-glycan processing enabled by mgat1a and mgat1b Drer
GO-CAM causal activity model. Organism: Danio rerio.

Activities:
1. activity of mgat1a [mutant phenotype: PMID 41181636]
   is causally upstream of or within N-glycan processing [mutant phenotype: PMID 41181636]

2. activity of mgat1b [mutant phenotype: PMID 41181636]
   is causally upstream of or within N-glycan processing [mutant phenotype: PMID 41181636]

3. activity of mgat1a [mutant phenotype: PMID 41181636]
   is causally upstream of or within swimming behavior [mutant phenotype: PMID 41181636]

4. activity of mgat1b [mutant phenotype: PMID 41181636]
   is causally upstream of or within swimming behavior [mutant phenotype: PMID 41181636]

5. activity of mgat1a [mutant phenotype: PMID 41181636]
   is causally upstream of or within thigmotaxis [mutant phenotype: PMID 41181636]

6. activity of mgat1b [mutant phenotype: PMID 41181636]
   is causally upstream of or within thigmotaxis [mutant phenotype: PMID 41181636]

7. activity of mgat1a [mutant phenotype: PMID 41181636]
   is causally upstream of or within locomotory exploration behavior [mutant phenotype: PMID 41181636]

8. activity of mgat1b [mutant phenotype: PMID 41181636]
   is causally upstream of or within locomotory exploration behavior [mutant phenotype: PMID 41181636]

Gene products: mgat1a, mgat1b